Target: TMEM9
Organism: Homo sapiens
Identifier: Q9P0T7
Protein name: Proton-transporting V-type ATPase complex assembly regulator TMEM9

Regulation collected from pathway and interaction resources:
Binding partners, no direction known: STX6 [HINT, HuRI, IntAct; PMID 33961781, 32296183]; TMEM230 [HPRD, SPIKE; PMID 16169070]

Intercellular roles and location: cell surface, intracellular, plasma membrane transmembrane, transmembrane